MNXR102876: Phosphate/Na+ symport

Reaction: 2 Na(+) [side 1] + phosphate [side 1] = 2 Na(+) [side 2] + phosphate [side 2]
Mass and charge balanced. Transport between compartments.

The same reaction in each source database:
- BiGG PINAt_h (Phosphate/Na+ symport): 2 Sodium [cytosol] + Phosphate [cytosol] = 2 Sodium [chloroplast] + Phosphate [chloroplast]
- BiGG PIt9 (Phosphate transport in/out via two Na+ symporter): 2 Sodium [cytosol] + Phosphate [cytosol] = 2 Sodium [extracellular] + Phosphate [extracellular]
- Rhea 71259: 2 Na(+)(out) + phosphate(out) = 2 Na(+)(in) + phosphate(in)
- SABIO-RK 15423#1 (15423): 2 Na+ [inside] + Phosphate [inside] <=> 2 Na+ [outside] + Phosphate [outside]
- VMH PIt9: 2 Sodium [extracellular] + hydrogenphosphate [extracellular] => hydrogenphosphate [cytosol] + 2 Sodium [cytosol]
